Candidate Homo sapiens genes, from OCR of the figure and alias matching: EGFR, CDKN2A, CDK4, CCND1, MTOR, BRAF, RET, ALK, KRAS, PIK3CA, PTEN

Caption: (A, B) This figure illustrates key resistance mechanisms to third‐generation TKIs in EGFR‐mutant NSCLC. On‐target resistance occurs through secondary EGFR mutations, such as C797S and G724S, or through EGFR amplification. Cell cycle alterations, including the loss of CDKN2A/B or amplification of CDK4/6 and CCND1, drive uncontrolled proliferation. Resistance can also arise from bypass pathway activation, such as MET or HER2 amplification, or oncogenic mutations in KRAS, BRAF, or PIK3CA. In addition, histologic transformation enables tumor cells to evade therapy by transforming into small cell or squamous cell carcinoma. ctDNA+ indicates circulating tumor DNA‐positive; NSCLC, nonsmall cell lung cancer; TKIs, tyrosine kinase inhibitors. Created in BioRender (Maxime Borgeaud and Timothée Olivier, 2025; https://BioRender.com/s16f601)
Paper: Personalized care for patients with EGFR‐mutant nonsmall cell lung cancer: Navigating early to advanced disease management. Maxime Borgeaud, et al. CA Cancer J Clin. 2025 Jul 17;75(5). PMC12432819, F4
Pathway figure: (A, B) This figure illustrates key resistance mechanisms to third‐generation TKIs in EGFR‐mutant NSCLC
